EC 3.4.22.70: sortase A (BRENDA) (part 1 of 4)
Reaction: The enzyme catalyses a cell wall sorting reaction in which a surface protein with a sorting signal containing a LPXTG motif is cleaved between the Thr and Gly residue. The resulting threonine carboxyl end of the protein is covalently attached to a pentaglycine cross-bridge of peptidoglycan.
Class: Hydrolases > Acting on peptide bonds (peptidases) > Cysteine endopeptidases
Synonyms: C60.001, sortase A, sortase A transpeptidase, sortase SrtA, sortase transpeptidase, SrtA, SrtA protein, SrtA sortase

Mazmanian, S.K.; Liu, G.; Ton-That, H.; Schneewind, O. Staphylococcus aureus sortase, an enzyme that anchors surface proteins to the cell wall (1999), Science, 285, 760-763.
Organisms: Staphylococcus aureus
Protein: srtA (Q9S446)
Natural substrates and products: the enzyme anchors surface proteins to the bacterial cells wall
Substrates and products: the enzyme anchors surface proteins to the bacterial cell wall
Application: medicine (in principle the purified SrtA protein can be used to screen for compounds that inhibit cell wall sorting, a strategy that may lead to new therapies for human infections caused by Gram-positive bacteria)

Huang, X.; Aulabaugh, A.; Ding, W.; Kapoor, B.; Alksne, L.; Tabei, K.; Ellestad, G. Kinetic mechanism of Staphylococcus aureus sortase SrtA (2003), Biochemistry, 42, 11307-11315.
Organisms: Staphylococcus aureus
Natural substrates and products: transpeptidase activity: the enzyme catalyzes a cell wall sorting reaction in which a surface protein with a sorting signal containing a LPXT-/-G motif is cleaved between the Thr and Gly residue. The resulting threonine carboxyl end of the protein is covalently attached to a pentaglycine cross-bridge of peptidoglycan. When a nucleophile is not available, sortase slowly hydrolyzes the LPETG peptide at the same site. Ping-pong mechanism in which a common acyl-enzyme intermediate is formed in transpeptidation and hydrolysis. The nucleophile binding site of the enzyme is specific for diglycine
Substrates and products: transpeptidase activity. The enzyme catalyzes a cell wall sorting reaction in which a surface protein with a sorting signal containing a LPXT-/-G motif is cleaved between the Thr and Gly residue. The resulting threonine carboxyl end of the protein is covalently attached to a pentaglycine cross-bridge of peptidoglycan. When a nucleophile is not available, sortase slowly hydrolyzes the LPET-/-G peptide at the same site. Ping-pong mechanism in which a common acyl-enzyme intermediate is formed in transpeptidation and hydrolysis. The nucleophile binding site of the enzyme is specific for diglycine. The S1' and S2' sites of the sortase both prefer a glycine residue, the S1' site is exclusively selective for glycine; o-aminobenzoyl-Leu-Pro-Glu-Thr-Gly-2,4-dinitrophenyl ester + Gly-Gly-Gly -> o-aminobenzoyl-Leu-Pro-Glu-Thr-Gly-Gly-Gly + Gly-2,4-dinitrophenyl ester (ping-pong mechanism in which a common acyl-enzyme intermediate is formed in transpeptidation and hydrolysis. The nucleophile binding site of the enzyme is specific for diglycine. The S1' and S2' sites of the sortase both prefer a glycine residue, the S1' site is exclusively selective for glycine); o-aminobenzoyl-Leu-Pro-Glu-Thr-Gly-2,4-dinitrophenyl ester + H2O -> o-aminobenzoyl-Leu-Pro-Glu-Thr + Gly-2,4-dinitrophenyl ester (ping-pong mechanism in which a common acyl-enzyme intermediate is formed in transpeptidation and hydrolysis. The nucleophile binding site of the enzyme is specific for diglycine. The S1' and S2' sites of the sortase both prefer a glycine residue, the S1' site is exclusively selective for glycine)
KM: 0.02 mM for o-aminobenzoyl-Leu-Pro-Glu-Thr-Gly-2,4-dinitrophenyl ester (hydrolysis reaction); 0.041 mM for Gly-Gly-Gly (pH 7.5, transpeptidation with o-aminobenzoyl-Leu-Pro-Glu-Thr-Gly-2,4-dinitrophenol); 0.117 mM for o-aminobenzoyl-Leu-Pro-Glu-Thr-Gly-2,4-dinitrophenyl ester (pH 7.5, transpeptidation with Gly-Gly-Gly)

Ilangovan, U.; Ton-That, H.; Iwahara, J.; Schneewind, O.; Clubb, R.T. Structure of sortase, the transpeptidase that anchors proteins to the cell wall of Staphylococcus aureus (2001), Proc. Natl. Acad. Sci. USA, 98, 6056-6061.
Organisms: Staphylococcus aureus
Protein: SrtADELTAN, a soluble enzyme lacking the N-terminal signal peptide, residues 2-29 of SrtA and SrtDELTAN59, which contains only the presumed catalytic core
Natural substrates and products: the enzyme cleaves surface proteins at the LPXTG motif and catalyzes the formation of an amide bond between the carboxyl group of Thr and the amino group of cell-wall crossbridges
Substrates and products: 4-[[4'-(dimethylamino)phenyl]azo]-benzoyl-Leu-Pro-Glu-Thr-Gly-5-[(2'-aminoethyl)-amino]naphthalenesulfonic acid + H2O -> 4-[[4'-(dimethylamino)phenyl]azo]-benzoyl-Leu-Pro-Glu-Thr + Gly-5-[(2'-aminoethyl)-amino]naphthalenesulfonic acid
Metals and ions: Ca2+ (2 mM, 8fold stimulation of activity, binding near the active site stimulates catalysis possibly by altering the conformation of a surface loop that recognizes newly translocated polypeptides); Mg2+ (can substitute in part for Ca2+); Mn2+ (can substitute in part for Ca2+)
Localisation: membrane (class A sortases adopt a type II membrane topology (N terminus inside and C terminus outside the cytoplasm), class B enzymes represent type I membrane proteins (N terminus outside, C terminus inside))
Variants: DELTA N59 (trucation of N-terminal 59 amino acids does not affect the activity of the enzyme)
Subunits: x * 16595, SrtDELTAN59, electrospray ionization mass spectrometry
Molecular weight: signal peptide, membrane anchor and a shorter linker domain of sortase enzymes display no amino acid conservation. The core residue, SrtA residues 60-206, is present in all sortase homologs examined, suggesting that this domain may comprise the catalytically active domain; 16595 Da (x * 16595, SrtDELTAN59, electrospray ionization mass spectrometry)

Scott, C.J.; McDowell, A.; Martin, S.L.; Lynas, J.F.; Vandenbroeck, K.; Walker, B. Irreversible inhibition of the bacterial cysteine protease-transpeptidase sortase (SrtA) by substrate-derived affinity labels (2002), Biochem. J., 366, 953-958.
Organisms: Staphylococcus aureus
Substrates and products: 4-[[4'-(dimethylamino)phenyl]azo]-benzoyl-Gln-Ala-Leu-Pro-Glu-Thr-Gly-Glu-Glu-5-[(2'-aminoethyl)-amino]naphthalenesulfonic acid + H2O -> 4-[[4'-(dimethylamino)phenyl]azo]-benzoyl-Gln-Ala-Leu-Pro-Glu-Thr + Gly-Glu-Glu-5-[(2'-aminoethyl)-amino]naphthalenesulfonic acid
Inhibitors (-): benzyloxycarbonyl-Leu-Pro-Ala-Thr-CH2Cl (irreversible inhibitor of recombinant enzyme); benzyloxycarbonyl-Leu-Pro-Ala-Thr-CHN2 (irreversible inhibitor of recombinant enzyme)
Ki: 0.00000021 mM for benzyloxycarbonyl-Leu-Pro-Ala-Thr-CH2Cl (pH 7.5, 37°C); 0.00000022 mM for benzyloxycarbonyl-Leu-Pro-Ala-Thr-CHN2 (pH 7.5, 37°C)
Cloning: expression in Escherichia coli
Application: medicine (substrate-derived irreversible inhibitors of SrtA that might find application in delineating the role of the cysteine protease-transpeptidase in cell surface protein sorting and adherence of Gram-positive organisms)

Ton-That, H.; Liu, G.; Mazmanian, S.K.; Faull, K.F.; Schneewind, O. Purification and characterization of sortase, the transpeptidase that cleaves surface proteins of Staphylococcus aureus at the LPXTG motif (1999), Proc. Natl. Acad. Sci. USA, 96, 12424-12429.
Organisms: Staphylococcus aureus
Natural substrates and products: the enzyme cleaves surface proteins of Staphylococcus aureus at the LPXT-/-G motif, catalyzes surface protein anchoring by means of a transpeptidation reaction that captures cleaved polypeptides as thioester enzyme intermediates
Substrates and products: 4-[[4'-(dimethylamino)phenyl]azo]-benzoyl-Gln-Ala-Leu-Pro-Glu-Thr-Gly-Glu-Glu-5-[(2'-aminoethyl)-amino]naphthalenesulfonic acid + H2O -> 4-[[4'-(dimethylamino)phenyl]azo]-benzoyl-Gln-Ala-Leu-Pro-Glu-Thr + Gly-Glu-Glu-5-[(2'-aminoethyl)-amino]naphthalenesulfonic acid; the enzyme cleaves surface proteins of Staphylococcus aureus at the LPXT-/-G motif
Variants: C184A (mutant enzyme can not cleave the LPXTG motif)

Ton-That, H.; Mazmanian, S.K.; Faull, K.F.; Schneewind, O. Anchoring of surface proteins to the cell wall of Staphylococcus aureus. Sortase catalyzed in vitro transpeptidation reaction using LPXTG peptide and NH(2)-Gly(3) substrates (2000), J. Biol. Chem., 275, 9876-9881.
Organisms: Staphylococcus aureus
Substrates and products: 4-[[4'-(dimethylamino)phenyl]azo]-benzoyl-Gln-Ala-Leu-Pro-Glu-Thr-Gly-Glu-Glu-5-[(2'-aminoethyl)-amino]naphthalenesulfonic acid + H2O -> 4-[[4'-(dimethylamino)phenyl]azo]-benzoyl-Gln-Ala-Leu-Pro-Glu-Thr + Gly-Glu-Glu-5-[(2'-aminoethyl)-amino]naphthalenesulfonic acid; the enzyme cleaves surface proteins of Staphylococcus aureus at the LPXT-/-G motif

Ton-That, H.; Schneewind, O. Anchor structure of staphylococcal surface proteins. IV. Inhibitors of the cell wall sorting reaction (1999), J. Biol. Chem., 274, 24316-24320.
Organisms: Staphylococcus aureus
Inhibitors (-): (2-sulfonatoethyl)methanethiosulfonate; p-hydroxymercuribenzoate; [2-(trimethylammonium)ethyl]methanethiosulfonate (the inhibitor interferes with the cleavage of sorting signals at the LPXTG motif)

Zong, Y.; Bice, T.W.; Ton-That, H.; Schneewind, O.; Narayana, S.V.L. Crystal structures of Staphylococcus aureus sortase A and its substrate somplex (2004), J. Biol. Chem., 279, 31383-31389.
Organisms: Staphylococcus aureus
Variants: DELTA N59 (trucation of N-terminal 59 amino acids does not affect the activity of the enzyme); DELTA N59 (enhanced solubility of the mutant helps the crystallization)
Crystal structure: crystals are grown by the hanging-drop technique with a protein concentration of 50 mg/ml in 25 mM MES buffer, pH 6.35. The crystallization conditions include 3.2 M ammonium sulfate, 0.1 M NaCl, and trace amounts of ethylene glycol. Crystal structure of native SrtA, of an active-site mutant of SrtA, and of the mutant SrtA complexed with its substrate LPETG peptide

Jonsson, I.M.; Mazmanian, S.K.; Schneewind, O.; Bremell, T.; Tarkowski, A. The role of Staphylococcus aureus sortase A and sortase B in murine arthritis (2003), Microbes Infect., 5, 775-780.
Organisms: Staphylococcus aureus
Natural substrates and products: gram-positive pathogenic bacteria display proteins on their surface that play important roles during infection. In Staphylococcus aureus theses surface proteins are anchored to the cell wall by two sortase, sortase A and sortaseB that recognize specific surface protein sorting signals. Sortase A is an essential virulence factor for establishment of septic arthritis

Kruger, R.G.; Dostal, P.; McCafferty, D.G. Development of a high-performance liquid chromatography assay and revision of kinetic parameters for the Staphylococcus aureus sortase transpeptidase SrtA (2004), Anal. Biochem., 326, 42-48.
Organisms: Staphylococcus aureus
Substrates and products: Abz-LPETG-Dap(Dnp)-NH2 + Gly5 -> Abz-LPETGGGGG-OH + Gly-Dap(Dnp)-NH2
KM: 0.14 mM for Gly5 (37°C, pH 7.5); 5.5 mM for Abz-LPETG-Dap(Dnp)-NH2 (37°C, pH 7.5)
kcat: 0.27 s-1 for Abz-LPETG-Dap(Dnp)-NH2 (37°C, pH 7.5)
Names used: SrtA

Oh, K.B.; Oh, M.N.; Kim, J.G.; Shin, D.S.; Shin, J. Inhibition of sortase-mediated Staphylococcus aureus adhesion to fibronectin via fibronectin-binding protein by sortase inhibitors (2006), Appl. Microbiol. Biotechnol., 70, 102-106.
Organisms: Staphylococcus aureus
Inhibitors (-): (Z)-3-(2,5-dimethoxyphenyl)-2-(4-methoxyphenyl) acrylonitrile (potential of this inhibitor for the treatment of Staphylococcus aureus infections); berberine chloride (potential of this inhibitor for the treatment of Staphylococcus aureus infections); beta-sitosterol-3-O-glucopyranoside (potential of this inhibitor for the treatment of Staphylococcus aureus infections); psammaplin A1 (potential of this inhibitor for the treatment of Staphylococcus aureus infections)
Application: medicine (potential of inhibitors for the treatment of Staphylococcus aureus infections: (Z)-3-(2,5-dimethoxyphenyl)-2-(4-methoxyphenyl) acrylonitrile, beta-sitosterol-3-O-glucopyranoside, berberine chloride and psammaplin A1)
Names used: SrtA

Kruger, R.G.; Otvos, B.; Frankel, B.A.; Bentley, M.; Dostal, P.; McCafferty, D.G. Analysis of the substrate specificity of the Staphylococcus aureus sortase transpeptidase SrtA (2004), Biochemistry, 43, 1541-1551.
Organisms: Staphylococcus aureus
Natural substrates and products: primary role of the SrtA isoform in Staphylococcus aureus adhesion and host colonization
Substrates and products: Abz-LPETG-Dap(Dnp)-NH2 + Gly5 -> Abz-LPETGGGGG-OH + Gly-Dap(Dnp)-NH2; Dnp-AQALPETGEE-NH2 + Gly5 -> ?
Inhibitors (-): SrtA activity is a prime target for inhibition of Staphylococcus aureus colonization
KM: 0.137 mM for Gly; 5.5 mM for Abz-LPETG-Dap(Dnp)-NH2; 5.6 mM for Dnp-AQALPETGEE-NH2
kcat: 0.013 s-1 for Dnp-AQALPETGEE-NH2; 0.27 s-1 for Abz-LPETG-Dap(Dnp)-NH2
Specific activity: 0.0255 µmol/min/mg
Cloning: expression of SrtADELTAN24 in a His6-tagged form
Purification: recombinant SrtADELTAN24 in a His6-tagged form
Application: medicine (SrtA activity is a prime target for inhibition of Staphylococcus aureus colonization)

Frankel, B.A.; Kruger, R.G.; Robinson, D.E.; Kelleher, N.L.; McCafferty, D.G. Staphylococcus aureus sortase transpeptidase SrtA: insight into the kinetic mechanism and evidence for a reverse protonation catalytic mechanism (2005), Biochemistry, 44, 11188-11200.
Organisms: Staphylococcus aureus
Substrates and products: Abz-LPETG-Dap(Dnp) + Gly5 -> ?; Abz-LPETG-Dap(Dnp) + H2O -> ? (evidence for a reverse protonation catalytic mechanism)
Cloning: overexpression in Escherichia coli
Purification: recombinant

Kang, S.S.; Kim, J.G.; Lee, T.H.; Oh, K.B. Flavonols inhibit sortases and sortase-mediated Staphylococcus aureus clumping to fibrinogen (2006), Biol. Pharm. Bull., 29, 1751-1755.
Organisms: Staphylococcus aureus
Inhibitors (-): beta-sitosterol-3-O-glucopyranoside; galangin (IC50 for recombinant SrtA(DELTA24): 0.123 mM, no antibacterial activity against Staphylococcus aureus); galangin-3-methyl ether (IC50 for recombinant SrtA(DELTA24): 0.1179 mM, no antibacterial activity against Staphylococcus aureus); isorhamnetin (IC50 for recombinant SrtA(DELTA24): 0.05886 mM, no antibacterial activity against Staphylococcus aureus); kaempferol (IC50 for recombinant SrtA(DELTA24): 0.07794 mM, no antibacterial activity against Staphylococcus aureus); morin (IC50 for recombinant SrtA(DELTA24): 0.03739 mM, no antibacterial activity against Staphylococcus aureus); myricetin (IC50 for recombinant SrtA(DELTA24): 0.04403 mM, no antibacterial activity against Staphylococcus aureus); quercetin (IC50 for recombinant SrtA(DELTA24): 0.0527 mM, no antibacterial activity against Staphylococcus aureus); quercetin-3,3'-dimethyl ether (IC50 for recombinant SrtA(DELTA24): 0.05361 mM, no antibacterial activity against Staphylococcus aureus)
IC50: 0.03739 mM for morin (IC50 for recombinant SrtA(DELTA24): 0.03739 mM, no antibacterial activity against Staphylococcus aureus); 0.04403 mM for myricetin (IC50 for recombinant SrtA(DELTA24): 0.04403 mM, no antibacterial activity against Staphylococcus aureus); 0.0527 mM for quercetin (IC50 for recombinant SrtA(DELTA24): 0.0527 mM, no antibacterial activity against Staphylococcus aureus); 0.05361 mM for quercetin-3,3'-dimethyl ether (IC50 for recombinant SrtA(DELTA24): 0.05361 mM, no antibacterial activity against Staphylococcus aureus); 0.05886 mM for isorhamnetin (IC50 for recombinant SrtA(DELTA24): 0.05886 mM, no antibacterial activity against Staphylococcus aureus); 0.07794 mM for kaempferol (IC50 for recombinant SrtA(DELTA24): 0.07794 mM, no antibacterial activity against Staphylococcus aureus); 0.1179 mM for galangin-3-methyl ether (IC50 for recombinant SrtA(DELTA24): 0.1179 mM, no antibacterial activity against Staphylococcus aureus); 0.123 mM for galangin (IC50 for recombinant SrtA(DELTA24): 0.123 mM, no antibacterial activity against Staphylococcus aureus)
Cloning: SrtADELTA24 is expressed in Escherichia coli

Oh, K.B.; Mar, W.; Kim, S.; Kim, J.Y.; Oh, M.N.; Kim, J.G.; Shin, D.; Sim, C.J.; Shin, J. Bis(indole) alkaloids as sortase A inhibitors from the sponge Spongosorites sp (2005), Bioorg. Med. Chem. Lett., 15, 4927-4931.
Organisms: Staphylococcus aureus, Staphylococcus aureus Newman
Inhibitors (-): (5R)-3,5-bis(6-bromo-1H-indol-3-yl)-5,6-dihydropyrazin-2(1H)-one (IC50: 68.98 mg/L) [Staphylococcus aureus]; (6-methyl-1H-inden-3-yl)[4-(6-methyl-1H-indol-3-yl)-1H-imidazol-2-yl]methanone (IC50: 15.67 mg/Ll) [Staphylococcus aureus]; (6R)-3,6-bis(6-bromo-1H-indol-3-yl)-5,6-dihydropyrazin-2(1H)-one (IC50: 86.34 mg/L) [Staphylococcus aureus]; (6R)-6-(6-bromo-1H-indol-3-yl)-3-(1H-indol-3-yl)-5,6-dihydropyrazin-2(1H)-one (IC50: 34.04 mg/L) [Staphylococcus aureus]; beta-sitosterol-3-O-glucopyranoside (IC50: 18.3 mg/L) [Staphylococcus aureus]; no inhibition by (3R,6S)-3,6-bis(6-bromo-1H-indol-3-yl)piperazin-2-one and (3R,6S)-3,6-bis(6-bromo-1H-indol-3-yl)piperazin-2-one [Staphylococcus aureus]; [4-(6-bromo-1H-indol-3-yl)-1H-imidazol-2-yl](1H-indol-3-yl)methanone (IC50: 19.44 mg/L) [Staphylococcus aureus]; [4-(6-bromo-1H-indol-3-yl)-1H-imidazol-2-yl](6-hydroxy-1H-indol-3-yl)methanone (IC50: 16.7 mg/L) [Staphylococcus aureus]

Liew, C.K.; Smith, B.T.; Pilpa, R.; Suree, N.; Ilangovan, U.; Connolly, K.M.; Jung, M.E.; Clubb, R.T. Localization and mutagenesis of the sorting signal binding site on sortase A from Staphylococcus aureus (2004), FEBS Lett., 571, 221-226.
Organisms: Staphylococcus aureus
Substrates and products: 4-([4-(dimethylamino)phenyl]-azo)-benzoyl-QALPETGEE-((2-aminoethyl)-amino)naphthalene-1-sulfonic acid + H2O -> ? (a catalytically important and conserved binding surface is formed by residues A118, T180 and I182. R197 is also required for catalysis)
Names used: SrtA

Lalioui, L.; Pellegrini, E.; Dramsi, S.; Baptista, M.; Bourgeois, N.; Doucet-Populaire, F.; Rusniok, C.; Zouine, M.; Glaser, P.; Kunst, F.; Poyart, C.; Trieu-Cuot, P. The SrtA sortase of Streptococcus agalactiae is required for cell wall anchoring of proteins containing the LPXTG motif, for adhesion to epithelial cells, and for colonization of the mouse intestine (2005), Infect. Immun., 73, 3342-3350.
Organisms: Streptococcus agalactiae
Natural substrates and products: SrtA sortase of Streptococcus agalactiae is required for cell wall anchoring of proteins containing the LPXTG motif, for adhesion to epithelial cells, and for colonization of the mouse intestine
Names used: SrtA sortase

Zink, S.D.; Burns, D.L. Importance of srtA and srtB for growth of Bacillus anthracis in macrophages (2005), Infect. Immun., 73, 5222-5228.
Organisms: Bacillus anthracis
Substrates and products: sortase A may be critical in the early stage of inhaltation anthrax

Frankel, B.A.; Bentley, M.; Kruger, R.G.; McCafferty, D.G. Vinyl sulfones: inhibitors of SrtA, a transpeptidase required for cell wall protein anchoring and virulence in Staphylococcus aureus (2004), J. Am. Chem. Soc., 126, 3404-3405.
Organisms: Staphylococcus aureus
Natural substrates and products: the transpeptidase required for cell wall protein anchoring and virulence in Staphylococcus aureus
Inhibitors (-): 3,3,3-trifluoro-1-(phenylsulfonyl)-1-propene (IC50: 0.19 mM, irreversible); cis-1,2-bis(phenylsulfonyl)ethylene (IC50: 0.00113 mM, irreversible); divinyl sulfone (IC50: 0.00106 mM, irreversible); ethyl vinyl sulfone (IC50: 0.00471 mM, irreversible); methyl vinyl sulfone (IC50: 0.00624 mM, irreversible); no inhibition by phenyl trans-styryl sulfone; phenyl vinyl sulfone (IC50: 0.736 mM, irreversible)
IC50: 0.00106 mM for divinyl sulfone (IC50: 0.00106 mM, irreversible); 0.00113 mM for cis-1,2-bis(phenylsulfonyl)ethylene (IC50: 0.00113 mM, irreversible); 0.00471 mM for ethyl vinyl sulfone (IC50: 0.00471 mM, irreversible); 0.00624 mM for methyl vinyl sulfone (IC50: 0.00624 mM, irreversible); 0.19 mM for 3,3,3-trifluoro-1-(phenylsulfonyl)-1-propene (IC50: 0.19 mM, irreversible); 0.736 mM for phenyl vinyl sulfone (IC50: 0.736 mM, irreversible)
Names used: SrtA

Weiss, W.J.; Lenoy, E.; Murphy, T.; Tardio, L.; Burgio, P.; Projan, S.J.; Schneewind, O.; Alksne, L. Effect of srtA and srtB gene expression on the virulence of Staphylococcus aureus in animal models of infection (2004), J. Antimicrob. Chemother., 53, 480-486.
Organisms: Staphylococcus aureus, Staphylococcus aureus Newman
Substrates and products: sortase A plays a role in the establishment of infections [Staphylococcus aureus, Staphylococcus aureus Newman]

Marraffini, L.A.; Ton-That, H.; Zong, Y.; Narayana, S.V.; Schneewind, O. Anchoring of surface proteins to the cell wall of Staphylococcus aureus. A conserved arginine residue is required for efficient catalysis of sortase A (2004), J. Biol. Chem., 279, 37763-37770.
Organisms: Staphylococcus aureus
Substrates and products: Abz-LPETG-Dap(Dnp) + H2O -> ?
KM: 0.00824 mM for Abz-LPETG-Dap(Dnp) (37°C, pH 7.5, wild-type enzyme); 0.00932 mM for Abz-LPETG-Dap(Dnp) (37°C, pH 7.5, mutant enzyme N98Q); 0.0097 mM for Abz-LPETG-Dap(Dnp) (37°C, pH 7.5, mutant enzyme N98A); 0.01391 mM for Abz-LPETG-Dap(Dnp) (37°C, pH 7.5, mutant enzyme R197K); 0.01597 mM for Abz-LPETG-Dap(Dnp) (37°C, pH 7.5, mutant enzyme R197A); 0.0168 mM for Abz-LPETG-Dap(Dnp) (37°C, pH 7.5, mutant enzyme R197H)
kcat: 0.00019 s-1 for Abz-LPETG-Dap(Dnp) (37°C, pH 7.5, mutant enzyme R197K); 0.00021 s-1 for Abz-LPETG-Dap(Dnp) (37°C, pH 7.5, mutant enzyme R197A); 0.00098 s-1 for Abz-LPETG-Dap(Dnp) (37°C, pH 7.5, mutant enzyme R197H); 0.29 s-1 for Abz-LPETG-Dap(Dnp) (37°C, pH 7.5, mutant enzyme N98A); 0.3 s-1 for Abz-LPETG-Dap(Dnp) (37°C, pH 7.5, wild-type enzyme); 0.37 s-1 for Abz-LPETG-Dap(Dnp) (37°C, pH 7.5, mutant enzyme N98Q)
Variants: N98A (kcat/Km is 1.2fold lower than wild-type value); N98Q (kcat/Km is 1.1fold higher than wild-type value); R197A (kcat/Km is 2769fold lower than wild-type value); R197H (kcat/Km is 610fold lower than wild-type value); R197K (kcat/Km is 2571fold lower than wild-type value)

Naik, M.T.; Suree, N.; Ilangovan, U.; Liew, C.K.; Thieu, W.; Campbell, D.O.; Clemens, J.J.; Jung, M.E.; Clubb, R.T. Staphylococcus aureus sortase A transpeptidase. Calcium promotes sorting signal binding by altering the mobility and structure of an active site loop (2006), J. Biol. Chem., 281, 1817-1826.
Organisms: Staphylococcus aureus
Substrates and products: o-aminobenzoyl-LPETG-2,4-dinitrophenyl ester + H2O -> ?
Metals and ions: Ca2+ (a single Ca2+ bound to an ordered pocket on SrtA allosterically activates catalysis by modulating both the structure and dynamics of a large active site loop)
KM: 0.00013 mM for o-aminobenzoyl-LPETG-2,4-dinitrophenyl ester (mutant enzyme E108A); 0.0018 mM for o-aminobenzoyl-LPETG-2,4-dinitrophenyl ester (mutant enzyme E171A); 0.0085 mM for o-aminobenzoyl-LPETG-2,4-dinitrophenyl ester (wild-type enzyme); 0.0087 mM for o-aminobenzoyl-LPETG-2,4-dinitrophenyl ester (mutant enzyme D170A)
Variants: D170A (turnover-number for o-aminobenzoyl-LPETG-2,4-dinitrophenyl is nearly identical to wild-type value); E108A (turnover-number for o-aminobenzoyl-LPETG-2,4-dinitrophenyl is 43.8fold lower than wild-type value); E171A (turnover-number for o-aminobenzoyl-LPETG-2,4-dinitrophenyl is 4.7fold lower than wild-type value)
Names used: sortase A transpeptidase

Oh, K.; Kim, S.; Lee, J.; Cho, W.; Lee, T.; Kim, S. Discovery of diarylacrylonitriles as a novel series of small molecule sortase A inhibitors (2004), J. Med. Chem., 47, 2418-2421.
Organisms: Staphylococcus aureus
Protein: ATCC 6538p, recombinantly expressed in Escherichia coli
Inhibitors (-): (2E)-2,3-bis(4-methoxyphenyl)acrylamide (IC50: 0.476 mM); (2E)-2,3-bis(4-methoxyphenyl)acrylonitrile (IC50: 0.187 mM); (2Z)-2,3-bis(4-methoxyphenyl)acrylonitrile (IC50: 0.0279mM); (2Z)-3-(2,5-dimethoxyphenyl)-2-(4-methoxyphenyl)acrylonitrile (IC50: 0.009244 mM); (2Z)-3-(2-methoxyphenyl)-2-(4-methoxyphenyl)acrylonitrile (IC50: 0.0362 mM); (2Z)-3-(3,4-dimethoxyphenyl)-2-(4-methoxyphenyl)acrylonitrile (IC50: 0.02296 mM); (2Z)-3-(3,5-dimethoxyphenyl)-2-(4-methoxyphenyl)acrylonitrile (IC50: 0.025463 mM); (2Z)-3-(3-methoxyphenyl)-2-(4-methoxyphenyl)acrylonitrile (IC50: 0.0174 mM); methyl (2E)-2,3-bis(4-methoxyphenyl)acrylate (IC50: 0.231 mM); methyl (2Z)-2,3-bis(4-methoxyphenyl)acrylate (IC50: 0.909 mM); no inhibition by trans-stilbene
IC50: 0.009244 mM for (2Z)-3-(2,5-dimethoxyphenyl)-2-(4-methoxyphenyl)acrylonitrile (IC50: 0.009244 mM); 0.0174 mM for (2Z)-3-(3-methoxyphenyl)-2-(4-methoxyphenyl)acrylonitrile (IC50: 0.0174 mM); 0.02296 mM for (2Z)-3-(3,4-dimethoxyphenyl)-2-(4-methoxyphenyl)acrylonitrile (IC50: 0.02296 mM); 0.025463 mM for (2Z)-3-(3,5-dimethoxyphenyl)-2-(4-methoxyphenyl)acrylonitrile (IC50: 0.025463 mM); 0.0279 mM for (2Z)-2,3-bis(4-methoxyphenyl)acrylonitrile (IC50: 0.0279mM); 0.0362 mM for (2Z)-3-(2-methoxyphenyl)-2-(4-methoxyphenyl)acrylonitrile (IC50: 0.0362 mM); 0.187 mM for (2E)-2,3-bis(4-methoxyphenyl)acrylonitrile (IC50: 0.187 mM); 0.231 mM for methyl (2E)-2,3-bis(4-methoxyphenyl)acrylate (IC50: 0.231 mM); 0.476 mM for (2E)-2,3-bis(4-methoxyphenyl)acrylamide (IC50: 0.476 mM); 0.909 mM for methyl (2Z)-2,3-bis(4-methoxyphenyl)acrylate (IC50: 0.909 mM)

Ton-That, H.; Marraffini, L.A.; Schneewind, O. Sortases and pilin elements involved in pilus assembly of Corynebacterium diphtheriae (2004), Mol. Microbiol., 53, 251-261.
Organisms: Corynebacterium diphtheriae, Corynebacterium diphtheriae NCTC13129
Natural substrates and products: two elements of Spa pilin precursor, the pilin motif and the sorting signal, are together sufficient to promote the polymerization of an otherwise secreted protein by a process requiring the function of the sortase A [Corynebacterium diphtheriae, Corynebacterium diphtheriae NCTC13129]

Pucciarelli, M.G.; Calvo, E.; Sabet, C.; Bierne, H.; Cossart, P.; Garcia-del Portillo, F. Identification of substrates of the Listeria monocytogenes sortases A and B by a non-gel proteomic analysis (2005), Proteomics, 5, 4808-4817.
Organisms: Listeria monocytogenes
Substrates and products: non-gel proteomics is a powerful technique to rapidly identify sortase substrates and to gain insights on potential sorting motifs. LPXTG-containing proteins were identified exclusively in strains having a functional SrtA
Names used: SrtA

Kruger, R.G.; Barkallah, S.; Frankel, B.A.; McCafferty, D.G. Inhibition of the Staphylococcus aureus sortase transpeptidase SrtA by phosphinic peptidomimetics (2004), Bioorg. Med. Chem., 12, 3723-3729.
Organisms: Staphylococcus aureus
Substrates and products: Abz-LPETG-Dap(Dnp) + GGGGG -> Abz-LPETGGGGG + G-Dap(Dnp); Abz-LPETG-Dap(Dnp) + H2O -> Abz-LPET + G-Dap(Dnp)
Inhibitors (-): NH2-YALPE-AlaPsi(PO2H-CH2)Gly-EE-NH2 (nonhydrolyzable phosphinic peptidomimetic inhibitor of SrtA derived from the LPXTG substrate sequence, simple reversible competitive inhibitor)
Names used: sortase transpeptidase; SrtA

Chen, S.; Paterson, G.K.; Tong, H.H.; Mitchell, T.J.; DeMaria, T.F. Sortase A contributes to pneumococcal nasopharyngeal colonization in the chinchilla model (2005), FEMS Microbiol. Lett., 253, 151-154.
Organisms: Streptococcus pneumoniae
Protein: serotype 2, strain D39
Variants: srtA-deficient mutant, colonizes the nasopharynx at a significantly lower level than the D39 parent strain during the second and third week of the carriage, and was eliminated from the nasopharynx one week earlier than the D39 pneumococci
Application: medicine (SrtA contributes to pneumococcal nasopharyngeal colonization in the chinchilla model)
Names used: SrtA

Gaspar, A.H.; Marraffini, L.A.; Glass, E.M.; Debord, K.L.; Ton-That, H.; Schneewind, O. Bacillus anthracis sortase A (SrtA) anchors LPXTG motif-containing surface proteins to the cell wall envelope (2005), J. Bacteriol., 187, 4646-4655.
Organisms: Bacillus anthracis
Protein: parent strain Sterne 34F2
Substrates and products: 2-aminobenzoyl-LPATG-diaminopropionic acid + H2O -> 2-aminobenzoyl-LPAT + G-diaminopropionic acid (efficient cleavage); 2-aminobenzoyl-LPNTA-diaminopropionic acid + H2O -> 2-aminobenzoyl-LPNT + A-diaminopropionic acid (small amount of cleavage); Abz-LPETG-Dap(Dnp) + H2O -> Abz-LPET + G-Dap(Dnp) (cleavage between the threonine and the glycine residues, efficient cleavage); no cleavage of 2-aminobenzoyl-NPKTG-diaminopropionic acid and 2-aminobenzoyl-LGATG-diaminopropionic acid
Inhibitors (-): (2-(trimethylammonium)ethyl)methanethiosulfonate (inhibition at 5 mM, inhibition is relieved by supplementing the reaction with 10 mM dithiothreitol)
Variants: srtA mutants AHG263 (srtA gene deleted by allelic replacement with ermC marker) and AHG188
Molecular weight: 23000 Da (SDS-PAGE, immune-reactive species)
Cloning: cloned into the plasmid vector pQE30
Purification: by Ni-NTA affinity chromatography
Application: medicine (Bacillus anthracis SrtA anchors surface proteins bearing LPXTG motif sorting signals to the cell wall envelope of vegetative bacilli, srtA gene of Bacillus anthracis is not required for the development of acute anthrax disease in A/J mice)
Names used: SrtA

Aulabaugh, A.; Ding, W.; Kapoor, B.; Tabei, K.; Alksne, L.; Dushin, R.; Zatz, T.; Ellestad, G.; Huang, X. Development of an HPLC assay for Staphylococcus aureus sortase: evidence for the formation of the kinetically competent acyl enzyme intermediate (2007), Anal. Biochem., 360, 14-22.
Organisms: Staphylococcus aureus
Substrates and products: aminobenzoyl-LPETG-dinitrophenyl ester + Gly-Gly-Gly -> aminobenzoyl-LPETGGG + Gly-dinitrophenyl ester (HPLC results provide direct evidence for the formation of the kinetically competent acyl enzyme intermediate)
KM: 0.2 mM for Gly-Gly-Gly
kcat: 0.18 s-1 for Gly-Gly-Gly
Application: analysis (development of a reverse-phase HPLC assay to identify and characterize sortase reaction intermediates)
Names used: SrtA

Frankel, B.A.; Tong, Y.; Bentley, M.L.; Fitzgerald, M.C.; McCafferty, D.G. Mutational analysis of active site residues in the Staphylococcus aureus transpeptidase SrtA (2007), Biochemistry, 46, 7269-7278.
Organisms: Staphylococcus aureus
Substrates and products: Abz-LPETG-Dap(Dnp)-NH2 + GGGGG -> ?
KM: 0.79 mM for N-(2-aminobenzoyl)-L-leucyl-L-prolyl-L-alpha-glutamyl-L-threonylglycyl-3-(2,4-dinitroanilino)-L-alaninamide (mutant enzyme); 3.8 mM for N-(2-aminobenzoyl)-L-leucyl-L-prolyl-L-alpha-glutamyl-L-threonylglycyl-3-(2,4-dinitroanilino)-L-alaninamide (mutant enzyme); 4.7 mM for N-(2-aminobenzoyl)-L-leucyl-L-prolyl-L-alpha-glutamyl-L-threonylglycyl-3-(2,4-dinitroanilino)-L-alaninamide (mutant enzyme); 6.7 mM for N-(2-aminobenzoyl)-L-leucyl-L-prolyl-L-alpha-glutamyl-L-threonylglycyl-3-(2,4-dinitroanilino)-L-alaninamide (mutant enzyme); 8.5 mM for N-(2-aminobenzoyl)-L-leucyl-L-prolyl-L-alpha-glutamyl-L-threonylglycyl-3-(2,4-dinitroanilino)-L-alaninamide (mutant enzyme); 10.6 mM for N-(2-aminobenzoyl)-L-leucyl-L-prolyl-L-alpha-glutamyl-L-threonylglycyl-3-(2,4-dinitroanilino)-L-alaninamide (wild-type enzyme); 11.2 mM for N-(2-aminobenzoyl)-L-leucyl-L-prolyl-L-alpha-glutamyl-L-threonylglycyl-3-(2,4-dinitroanilino)-L-alaninamide (mutant enzyme)
kcat: 0.000019 s-1 for N-(2-aminobenzoyl)-L-leucyl-L-prolyl-L-alpha-glutamyl-L-threonylglycyl-3-(2,4-dinitroanilino)-L-alaninamide (mutant enzyme); 0.0003 s-1 for N-(2-aminobenzoyl)-L-leucyl-L-prolyl-L-alpha-glutamyl-L-threonylglycyl-3-(2,4-dinitroanilino)-L-alaninamide (mutant enzyme); 0.00046 s-1 for N-(2-aminobenzoyl)-L-leucyl-L-prolyl-L-alpha-glutamyl-L-threonylglycyl-3-(2,4-dinitroanilino)-L-alaninamide (mutant enzyme); 0.0006 s-1 for N-(2-aminobenzoyl)-L-leucyl-L-prolyl-L-alpha-glutamyl-L-threonylglycyl-3-(2,4-dinitroanilino)-L-alaninamide (mutant enzyme); 0.69 s-1 for N-(2-aminobenzoyl)-L-leucyl-L-prolyl-L-alpha-glutamyl-L-threonylglycyl-3-(2,4-dinitroanilino)-L-alaninamide (wild-type enzyme); 0.72 s-1 for N-(2-aminobenzoyl)-L-leucyl-L-prolyl-L-alpha-glutamyl-L-threonylglycyl-3-(2,4-dinitroanilino)-L-alaninamide (mutant enzyme); 0.78 s-1 for N-(2-aminobenzoyl)-L-leucyl-L-prolyl-L-alpha-glutamyl-L-threonylglycyl-3-(2,4-dinitroanilino)-L-alaninamide (mutant enzyme)
Variants: C184S (2700fold decrease in kcat/Km compared to wild-type value); D185A 1.3 (fold decrease in kcat/Km compared to wild-type value); D186A (1.8fold decrease in kcat/Km compared to wild-type value); H120A (96000fold decrease in kcat/Km compared to wild-type value); H120Q (36000fold decrease in kcat/Km compared to wild-type value); I182A (mutation produces modest decreases in SrtA activity and leds to substrate inhibition. 28fold decrease in kcat/Km compared to wild-type value); I182S (74fold decrease in kcat/Km compared to wild-type value); L181A (mutation produces modest decreases in SrtA activity and leds to substrate inhibition. 7.6fold decrease in kcat/Km compared to wild-type value); R197A (540fold decrease in kcat/Km compared to wild-type value); R197K (1000fold decrease in kcat/Km compared to wild-type value); T180A (mutation produces modest decreases in SrtA activity and leds to substrate inhibition. 14fold decrease in kcat/Km compared to wild-type value); T183A (1200fold decrease in kcat/Km compared to wild-type value)
Cloning: wild-type and variant SrtA proteins
Names used: SrtA